MNXR197946: reaction in the MetaNetX namespace

Reaction: 7-Methyl-2-hydroxy-6-oxoocta-2,4-dienoate (MNXM1371579) + CO2 (MNXM13) = 2-hydroxy-3-carboxy-6-oxo-7-methylocta-2,4-dienoate (MNXM1371585) + 2 H(+) (MNXM1)
Mass and charge balanced.
Compounds:
- 7-Methyl-2-hydroxy-6-oxoocta-2,4-dienoate (MNXM1371579; chebi:2271), C9H12O4, charge 0, SMILES CC(C)C(=O)/C=C/C=C(\O)C(=O)O
- CO2 (MNXM13; chebi:16526), CO2, charge 0, SMILES O=C=O
- 2-hydroxy-3-carboxy-6-oxo-7-methylocta-2,4-dienoate (MNXM1371585; metacycM:CPD-1007), C10H10O6, charge -2, SMILES CC(C)C(=O)/C=C/C(C(=O)[O-])=C(\O)C(=O)[O-]
- H(+) (MNXM1; mnx:PROTON), H, charge 1, SMILES [H+]
EC numbers: 4.1.1.M8

The same reaction in each source database:
- MetaCyc RXN-667: 2-hydroxy-3-carboxy-6-oxo-7-methylocta-2,4-dienoate + H+ => 2-hydroxy-7-methyl-6-oxo-2,4-octadienoate + CO2
